VPS33 (SGD:S000004388)
Organism: Saccharomyces cerevisiae S288C
Type: Gene Ontology causal activity model

Annotated activities:
- VPS33 has ATP binding [direct assay: PMID 9624182]
- VPS33 acts in Golgi to vacuole transport [mutant phenotype: PMID 2183024]
- VPS33 acts in protein targeting to vacuole [mutant phenotype: PMID 3062374]
- VPS33 acts in obsolete vesicle docking [genetic interaction: PMID 9245783]
- VPS33 acts in regulation of SNARE complex assembly [direct assay: PMID 18385512]
- VPS33 acts in endocytosis [mutant phenotype: PMID 15047864]
- VPS33 acts in vacuole fusion, non-autophagic [mutant phenotype: PMID 10944212]
- VPS33 acts in piecemeal microautophagy of the nucleus [mutant phenotype: PMID 18701704]
- VPS33 acts in obsolete vesicle tethering [direct assay: PMID 27307091]
- VPS33 acts in vesicle fusion with vacuole [genetic interaction: PMID 9245783]
- VPS33 acts in vacuole organization [mutant phenotype: PMID 2183024]
Other statements:
- VPS33 (contributes to phosphatidylinositol binding) [direct assay: PMID 16601699]
- VPS33 (located in cytosol) [direct assay: PMID 9624182]
- VPS33 (located in fungal-type vacuole membrane) [direct assay: PMID 9624182]
- VPS33 (located in fungal-type vacuole) [direct assay: PMID 11853670]
- VPS33 (part of CORVET complex) [direct assay: PMID 17488625]
- VPS33 (part of HOPS complex) [physical interaction: PMID 10944212]